Possible Homo sapiens genes, matched automatically to the figure's text: VWF, PF4, CD4

Caption: Actions of metformin on immune cells, blood platelets and endothelium during the development of neurodegeneration disease: Metformin has multiple properties such as anti-inflammatory, antioxidant and antithrombotic properties. It may influence different types of cells, including immune cells (oligodendrocytes, macrophages, T cells and B cells), blood platelets and endothelial cells. It may also affect many processes involved in BBB disruption and demyelination during MS development, including pro-inflammatory cell differentiation, degranulation and infiltration of immune cells into the CNS from the blood vessels, as well as myelin repair process (remyelination). As a versatile compound, metformin is responsible for maintaining the Th17/Treg balance by blocking differentiation of CD4+ naive T cell into pro-inflammation RORyt+Th17 cells and stimulation to differentiate into anti-inflammation FoxP3+ Tregs. These actions provide protection against the negative influence of pro-inflammatory cytokines (IL-17, IL-21, TNF-α and IFN-γ) and enhance myelin reconstruction, supporting the remyelination process. Metformin inhibits differentiation of monocytes into macrophages, diminishing the secretion of inflammatory agents (NO, PGE2, IL-1 and IL-6), and inhibits the autoreactive antibodies secretion from B cells. One of the key functions of metformin is blocking the massive infiltration of immune cells (mainly neutrophils and macrophages) into the CNS, which initiates neuroinflammation in MS. This diabetic drug improves the angiogenic functions of endothelial cells by activating the AMPK pathway. Metformin has been shown to stimulate fibrinolysis by decreasing the PAI-1 and CFVII levels in serum as well as has been proven to have an impact on blocking the platelet pro-thrombotic activities by diminishing their adhesion and aggregation. Furthermore, metformin may inhibit the activation of blood platelets, which reduces the secretion of pro-inflammatory cytokines that pull immune cells to the BBB disruption site. Abbreviations: AMPK—adenosine monophosphate kinase; BBB—blood-brain barrier; CFVII—coagulation factor VII; CNS—central nervous system; IFN-γ—interferon γ; IL—interleukin; MMP-9—matrix metalloproteinase 9; MS—multiple sclerosis; NO—nitric oxide; PAF—platelet-activating factor; PAI-1—plasminogen activator inhibitor 1; PF4—platelet factor 4; PGE2—prostaglandin E2; RANTES—regulated upon activation, normal T cell expressed and presumably secreted; ROS—reactive oxygen species; TGF-β—transforming growth factor β; Th17—T helper 17; TNF-α—tumor necrosis factor α; tPA—tissue-type plasminogen activator; TXA2—thromboxane A2; vWF—von Willebrand factor.
Paper: Metformin as a Potential Agent in the Treatment of Multiple Sclerosis. Angela Dziedzic, et al. Int J Mol Sci. 2020 Sep;21(17):5957. PMC7503488, F1
Pathway figure: Actions of metformin on immune cells, blood platelets and endothelium during the development of neurodegeneration disease: Metformin has multiple properties such as anti-inflammatory, antioxidant and antithrombotic properties
